Maltoporin (gene LAMB, UniProt Q5PKZ7, HMDBP14640); also called Maltose-inducible porin

Organism: Salmonella enterica subsp. enterica serovar Paratyphi A str. ATCC 9150
Specific function: Involved in the transport of maltose and maltodextrins.
Domains: LamB (PF02264)

Gene Ontology:
Cellular component: cell outer membrane; pore complex
Molecular function: maltodextrin transmembrane transporter activity; maltose transporting porin activity

References:
PMID 15531882